Biosynthesis/ acquisition of purine nucleotides

Organism: Bacillus subtilis 168
Source: SubtiWiki functional category

Parent categories: Metabolism > Nucleotide metabolism > Biosynthesis/ acquisition of nucleotides

Genes and their functions:
- adk (BSU_01370): ADP formation
   product: adenylate kinase
   EC: 2.7.4.3
   reaction: ATP + AMP => 2 ADP (according to UniProt)
   localization: cytoplasm (according to UniProt)
   essential: yes
- gmk (BSU_15680): GTP biosynthesis
   product: guanylate kinase (GMP:dATP, dGMP:ATP)
   EC: 2.7.4.8
   reaction: ATP + GMP => ADP + GDP (according to UniProt)
   effectors: inhibition of enzymatic activity by (p)ppGpp during the stringent response[PMID 22981860]
   modification: phosphorylated on Arg-134 and/or Arg-149[PMID 22517742]
   localization: cytoplasm (according to Swiss-Prot)
   essential: yes
- guaA (BSU_06360): biosynthesis of GMP
   product: GMP synthetase (glutamine-hydrolysing)
   EC: 6.3.5.2
   reaction: ATP + H2O + L-glutamine + XMP => AMP + diphosphate + GMP + 2 H+ + L-glutamate (according to UniProt)
   effectors: the enzyme is inhibited by guanosine tetraphosphate (stringent response) [PMID 409404]
- guaB (BSU_00090): biosynthesis of GMP
   product: IMP dehydrogenase
   EC: 1.1.1.205
   reaction: Inosine 5'-phosphate + NAD+ + H2O => xanthosine 5'-phosphate + NADH (according to UniProt)
   effectors: inhibition of enzymatic activity by (p)ppGpp during the stringent response [PMID 22981860, 6111556]; binding of Ap4A to the CBS domains results in octamer formation and inhibition of guaB [PMID 35953658]
   modification: phosphorylated (STY) [PMID 17726680]; Cys308 is S-cysteinylated after diamide stress [PMID 17611193], [PMID 17726680]; Cys308 is S-bacillithiolated by NaOCl stress in B. subtilis and other Bacillus species [PMID 22938038]
- nupG (BSU_39020): purine uptake
   product: purine nucleoside transporter
   localization: cell membrane [PMID 18763711]
- nupN (BSU_31540): uptake of guanosine
   product: lipoprotein, part of guanosine transporter
   localization: cell membrane (according to UniProt),  membrane associated [PMID 18763711]
- nupO (BSU_31550): uptake of guanosine
   product: ABC transporter for guanosine
   localization: associated to the membrane (via nupP-nupQ) [PMID 10092453]
- nupP (BSU_31560): uptake of guanosine
   product: ABC transporter for guanosine
   localization: cell membrane [PMID 10092453]
- nupQ (BSU_31570): uptake of guanosine
   product: ABC transporter for guanosine
   localization: cell membrane [PMID 10092453]
- pbuG (BSU_06370): hypoxanthine and guanine uptake
   product: hypoxanthin/ guanine permease
   localization: membrane [PMID 18763711]
- pbuX (BSU_22060): xanthine uptake
   product: xanthine permease
   localization: membrane [PMID 18763711]
- prs (BSU_00510): phosphoribosylpyrophosphate synthesis (biosynthesis of histidine)
   product: phosphoribosylpyrophosphate synthetase
   EC: 2.7.6.1
   reaction: ATP + D-ribose 5-phosphate => 5-phospho-α-D-ribose 1-diphosphate + AMP + H+ (according to UniProt)
   effectors: subject to feedback inhibition by two end products of purine biosynthesis, adenosine 5'-diphosphate (ADP) and guanosine 5'-diphosphate (GDP) [PMID 22083279]
   localization: cytoplasm (according to UniProt)
   essential: yes
- purA (BSU_40420): purine biosynthesis
   product: adenylosuccinate synthetase
   EC: 6.3.4.4
   reaction: GTP + IMP + L-aspartate => GDP + 2 H+ + N6-(1,2-dicarboxyethyl)-AMP + phosphate (according to UniProt)
   modification: phosphorylated on Arg-97 [PMID 22517742]
   localization: cytoplasm (according to Swiss-Prot)
- purB (BSU_06440): purine biosynthesis
   product: adenylsuccinate lyase
   EC: 4.3.2.2
   reaction: N6-(1,2-dicarboxyethyl)-AMP => AMP + fumarate (according to UniProt); (2S)-2-[5-amino-1-(5-phospho--D-ribosyl)imidazole-4-carboxamido]succinate => 5-amino-1-(5-phospho--D-ribosyl)imidazole-4-carboxamide + fumarate (according to UniProt)
- purC (BSU_06450): purine biosynthesis
   product: phosphoribosylaminoimidazole succinocarboxamide synthase
   EC: 6.3.2.6
   reaction: 5-amino-1-(5-phospho-D-ribosyl)imidazole-4-carboxylate + ATP + L-aspartate => (2S)-2-[5-amino-1-(5-phospho--D-ribosyl)imidazole-4-carboxamido]succinate + ADP + 2 H+ + phosphate (according to UniProt)
- purD (BSU_06530): purine biosynthesis
   product: phosphoribosylglycinamide synthetase
   EC: 6.3.4.13
   reaction: 5-phospho-D-ribosylamine + ATP + glycine => ADP + H+ + N1-(5-phospho-D-ribosyl)glycinamide + phosphate (according to UniProt)
- purE (BSU_06420): purine biosynthesis
   product: phosphoribosylaminoimidazole carboxylase (ATP-dependent)
   EC: 4.1.1.21
   reaction: 5-carboxyamino-1-(5-phospho-D-ribosyl)imidazole + H+ => 5-amino-1-(5-phospho-D-ribosyl)imidazole-4-carboxylate (according to UniProt)
- purF (BSU_06490): purine biosynthesis
   product: glutamine phosphoribosyldiphosphate amidotransferase
   EC: 2.4.2.14
   reaction: 5-phospho-β-D-ribosylamine + diphosphate + L-glutamate => 5-phospho-α-D-ribose 1-diphosphate + H2O + L-glutamine (according to UniProt)
   cofactors: Fe-S cluster [PMID 29292548]
- purH (BSU_06520): purine biosynthesis
   product: phosphoribosylaminoimidazole carboxamide formyltransferaseand inosine-monophosphate cyclohydrolase
   EC: 2.1.2.3
   reaction: (6S)-10-formyltetrahydrofolate + 5-amino-1-(5-phospho--D-ribosyl)imidazole-4-carboxamide => (6S)-5,6,7,8-tetrahydrofolate + 5-formamido-1-(5-phospho-D-ribosyl)imidazole-4-carboxamide (according to UniProt); H2O + IMP => 5-formamido-1-(5-phospho-D-ribosyl)imidazole-4-carboxamide (according to UniProt)
- purK (BSU_06430): purine biosynthesis
   product: phosphoribosylaminoimidazole carboxylase (ATP-dependent)
   EC: 4.1.1.21
   reaction: 5-amino-1-(5-phospho-β-D-ribosyl)imidazole + ATP + hydrogencarbonate => 5-carboxyamino-1-(5-phospho-D-ribosyl)imidazole + ADP + 2 H+ + phosphate(according to UniProt)
- purL (BSU_06480): purine biosynthesis
   product: phosphoribosylformylglycinamidine synthase
   EC: 6.3.5.3
   reaction: ATP + H2O + L-glutamine + N2-formyl-N1-(5-phospho-D-ribosyl)glycinamide => 2-(formamido)-N1-(5-phospho-D-ribosyl)acetamidine + ADP + H+ + L-glutamate + phosphate(according to UniProt); H2O + L-glutamine => L-glutamate + NH4+ (according to UniProt)
   localization: cytoplasm (according to UniProt); membrane associated [PMID 18763711]
- purM (BSU_06500): purine biosynthesis
   product: phosphoribosylaminoimidazole synthetase
   EC: 6.3.3.1
   reaction: 2-(formamido)-N1-(5-phospho-D-ribosyl)acetamidine + ATP => 5-amino-1-(5-phospho-β-D-ribosyl)imidazole + ADP + H+ + phosphate (according to UniProt)
   localization: cytoplasm (according to Swiss-Prot)
- purN (BSU_06510): purine biosynthesis
   product: phosphoribosylglycinamide formyltransferase
   EC: 2.1.2.2
   reaction: (6S)-10-formyltetrahydrofolate + N1-(5-phospho-D-ribosyl)glycinamide => (6S)-5,6,7,8-tetrahydrofolate + H+ + N2-formyl-N1-(5-phospho-D-ribosyl)glycinamide (according to UniProt)
- purQ (BSU_06470): purine biosynthesis
   product: phosphoribosylformylglycinamidine synthase
   EC: 6.3.5.3
   reaction: ATP + H2O + L-glutamine + N2-formyl-N1-(5-phospho-D-ribosyl)glycinamide => 2-(formamido)-N1-(5-phospho-D-ribosyl)acetamidine + ADP + H+ + L-glutamate + phosphate(according to UniProt); H2O + L-glutamine => L-glutamate + NH4+ (according to UniProt)
   localization: cytoplasm (according to Swiss-Prot)
- purR (BSU_00470): regulation of purine biosynthesis
   product: transcription repressor of the pur operon
   effectors: PRPP acts as inducer, binding results in release of PurR from the operator [PMID 10919400]; (p)ppGpp acts as an anti-inducer, prevents binding of the inducer PRPP [PMID 34967415]
   kinetics: KD for ppGpp: 4.4 µM [PMID 34967415]
- purS (BSU_06460): purine biosynthesis
   product: phosphoribosylformylglycinamidine synthase
   EC: 6.3.5.3
   reaction: ATP + H2O + L-glutamine + N2-formyl-N1-(5-phospho-D-ribosyl)glycinamide => 2-(formamido)-N1-(5-phospho-D-ribosyl)acetamidine + ADP + H+ + L-glutamate + phosphate (according to UniProt)
- purT (BSU_02230): purine biosynthesis
   product: phosphoribosylglycinamide formyltransferase 2
   reaction: ATP + formate + N1-(5-phospho-D-ribosyl)glycinamide => ADP + H+ + N2-formyl-N1-(5-phospho-D-ribosyl)glycinamide + phosphate (according to UniProt)
- ykkE (BSU_13110): purine nucleotide synthesis
   product: formyltetrahydrofolate deformylase
   EC: 3.5.1.10
   reaction: (6S)-10-formyltetrahydrofolate + H2O => (6S)-5,6,7,8-tetrahydrofolate + formate + H+ (according to UniProt)
